Lipopolysaccharides
Bos taurus, Comparative Toxicogenomics Database, MeSH D008070

Lipopolysaccharides results in increased expression of mRNA:
- ABHD1, CASP4, CD38, CFB, CLEC12A, CTSS, CXCL6, ERAP2, HEATR1, HELZ, HLA-A, HLA-DMA, HLA-DMB, HLA-DQA1, HLA-DQB1, HLA-DRA, HP, IFI27L2, LAP, LGALS9, LTF, MUC1, MX2, OLFML2A, PARM1, PLAC8, PTX3, QSOX1, RTP4, S100A8, SAA3, SIK1, SLC5A1, SLPI, SP140, TGM3, UBE3B (PMID 22235868)
- MMP2, MMP9, MYD88, NOX1, TLR4 (PMID 32191445)
- CASP1, NLRP3, PYCARD (PMID 36056792)
- CXCL8, IL6 (PMID 21990308)
- IL1B, TNF (PMID 12237520)
- CCL5 (PMID 22032363)
- ICAM1 (PMID 17320913)

Lipopolysaccharides results in decreased expression of mRNA:
- ADGRL4, DKK1, FUT1, G0S2, NIBAN1, PCTP, PSAT1, PYCR1, RASL12, RASSF4, SPON1, TANC2, TBXAS1, TRIB3 (PMID 22235868)
- CAT, SOD2 (PMID 36056792)
- LTF (PMID 22032363)

Lipopolysaccharides results in increased expression of protein:
- MMP2, MMP9, MYD88, NOX1, RELA, TLR4 (PMID 32191445)
- BAX, CASP1, MPO, NLRP3 (PMID 36056792)
- CXCL8, IL6 (PMID 21990308)

Lipopolysaccharides results in increased phosphorylation of protein:
- MAPK1, MAPK3 (PMID 21990308)
- NFKBIA, RELA (PMID 28736281)
- MAP3K7 (PMID 32191445)
- MAPK14 (PMID 22053092)

Lipopolysaccharides results in increased secretion of protein:
- IL10 (PMID 14678198)
- IL1B (PMID 32191445)
- IL6 (PMID 21990308)
- TNF (PMID 22032363)

Lipopolysaccharides results in decreased expression of protein:
- BCL2 (PMID 36056792)
- STAR (PMID 26729232)

Lipopolysaccharides results in increased activity of mRNA:
- PLAU, PLAUR (PMID 22103977)

Lipopolysaccharides results in increased cleavage of protein:
- CASP3 (PMID 36056792)

Lipopolysaccharides results in decreased expression of:
- LHCGR (PMID 26729232)

Lipopolysaccharides results in increased degradation of protein:
- NFKBIA (PMID 22053092)

Lipopolysaccharides results in increased activity of protein:
- PLAU (PMID 22103977)

Lipopolysaccharides affects the localization of protein:
- RELA (PMID 11880364)

Lipopolysaccharides results in increased localization of protein:
- RELA (PMID 22053092)

Interactions in context:
- 6-chloro-2,3,4,9-tetrahydro-1H-carbazole-1-carboxamide inhibits the reaction [epigallocatechin gallate inhibits the reaction [Lipopolysaccharides results in increased expression of BAX protein]] (PMID 36056792)
- epigallocatechin gallate inhibits the reaction [Lipopolysaccharides results in increased expression of BAX protein] (PMID 36056792)
- 6-chloro-2,3,4,9-tetrahydro-1H-carbazole-1-carboxamide inhibits the reaction [epigallocatechin gallate inhibits the reaction [Lipopolysaccharides results in decreased expression of BCL2 protein]] (PMID 36056792)
- epigallocatechin gallate inhibits the reaction [Lipopolysaccharides results in decreased expression of BCL2 protein] (PMID 36056792)
- 6-chloro-2,3,4,9-tetrahydro-1H-carbazole-1-carboxamide inhibits the reaction [epigallocatechin gallate inhibits the reaction [Lipopolysaccharides results in increased expression of CASP1 mRNA]] (PMID 36056792)
- 6-chloro-2,3,4,9-tetrahydro-1H-carbazole-1-carboxamide inhibits the reaction [epigallocatechin gallate inhibits the reaction [Lipopolysaccharides results in increased expression of CASP1 protein]] (PMID 36056792)
- epigallocatechin gallate inhibits the reaction [Lipopolysaccharides results in increased expression of CASP1 mRNA] (PMID 36056792)
- epigallocatechin gallate inhibits the reaction [Lipopolysaccharides results in increased expression of CASP1 protein] (PMID 36056792)
- 6-chloro-2,3,4,9-tetrahydro-1H-carbazole-1-carboxamide inhibits the reaction [epigallocatechin gallate inhibits the reaction [Lipopolysaccharides results in increased cleavage of CASP3 protein]] (PMID 36056792)
- epigallocatechin gallate inhibits the reaction [Lipopolysaccharides results in increased cleavage of CASP3 protein] (PMID 36056792)
- 6-chloro-2,3,4,9-tetrahydro-1H-carbazole-1-carboxamide inhibits the reaction [epigallocatechin gallate inhibits the reaction [Lipopolysaccharides results in decreased expression of CAT mRNA]] (PMID 36056792)
- epigallocatechin gallate inhibits the reaction [Lipopolysaccharides results in decreased expression of CAT mRNA] (PMID 36056792)
- FSHB promotes the reaction [Lipopolysaccharides results in increased expression of CXCL8 protein] (PMID 21990308)
- MYD88 mutant form inhibits the reaction [Lipopolysaccharides results in increased expression of CXCL8 mRNA] (PMID 22053092)
- TLR4 mutant form inhibits the reaction [Lipopolysaccharides results in increased expression of CXCL8 mRNA] (PMID 22053092)
- [TLR4 protein binds to Lipopolysaccharides] which results in increased secretion of CXCL8 protein (PMID 22053092)
- FSHB promotes the reaction [Lipopolysaccharides results in increased expression of IL6 protein] (PMID 21990308)
- Chalcone inhibits the reaction [Lipopolysaccharides results in increased expression of ICAM1 mRNA] (PMID 17320913)
- IFNG protein inhibits the reaction [Lipopolysaccharides results in increased secretion of IL10 protein] (PMID 14678198)
- 6-chloro-2,3,4,9-tetrahydro-1H-carbazole-1-carboxamide inhibits the reaction [epigallocatechin gallate inhibits the reaction [Lipopolysaccharides results in increased secretion of IL1B protein]] (PMID 36056792)
- epigallocatechin gallate inhibits the reaction [Lipopolysaccharides results in increased secretion of IL1B protein] (PMID 36056792)
- geranylgeranyl pyrophosphate inhibits the reaction [platycodin D inhibits the reaction [Lipopolysaccharides results in increased expression of IL1B mRNA]] (PMID 28736281)
- lixisenatide inhibits the reaction [Lipopolysaccharides results in increased expression of IL1B mRNA] (PMID 32191445)
- lixisenatide inhibits the reaction [Lipopolysaccharides results in increased secretion of IL1B protein] (PMID 32191445)
- MYD88 mutant form inhibits the reaction [Lipopolysaccharides results in increased expression of IL1B mRNA] (PMID 22053092)
- platycodin D inhibits the reaction [Lipopolysaccharides results in increased expression of IL1B mRNA] (PMID 28736281)
- TLR4 mutant form inhibits the reaction [Lipopolysaccharides results in increased expression of IL1B mRNA] (PMID 22053092)
- [TLR4 protein binds to Lipopolysaccharides] which results in increased secretion of IL1B protein (PMID 22053092)
- U 0126 inhibits the reaction [Lipopolysaccharides results in increased expression of IL1B mRNA] (PMID 22053092)
- 2-(2-amino-3-methoxyphenyl)-4H-1-benzopyran-4-one inhibits the reaction [Lipopolysaccharides results in increased secretion of IL6 protein] (PMID 22053092)
- 6-chloro-2,3,4,9-tetrahydro-1H-carbazole-1-carboxamide inhibits the reaction [epigallocatechin gallate inhibits the reaction [Lipopolysaccharides results in increased secretion of IL6 protein]] (PMID 36056792)
- epigallocatechin gallate inhibits the reaction [Lipopolysaccharides results in increased secretion of IL6 protein] (PMID 36056792)
- geranylgeranyl pyrophosphate inhibits the reaction [platycodin D inhibits the reaction [Lipopolysaccharides results in increased expression of IL6 mRNA]] (PMID 28736281)
- lixisenatide inhibits the reaction [Lipopolysaccharides results in increased expression of IL6 mRNA] (PMID 32191445)
- lixisenatide inhibits the reaction [Lipopolysaccharides results in increased secretion of IL6 protein] (PMID 32191445)
- MYD88 mutant form inhibits the reaction [Lipopolysaccharides results in increased expression of IL6 mRNA] (PMID 22053092)
- MYD88 mutant form inhibits the reaction [Lipopolysaccharides results in increased secretion of IL6 protein] (PMID 22053092)
- platycodin D inhibits the reaction [Lipopolysaccharides results in increased expression of IL6 mRNA] (PMID 28736281)
- TLR4 mutant form inhibits the reaction [Lipopolysaccharides results in increased expression of IL6 mRNA] (PMID 22053092)
- TLR4 mutant form inhibits the reaction [Lipopolysaccharides results in increased expression of IL6 protein] (PMID 21990308)
- TLR4 mutant form inhibits the reaction [Lipopolysaccharides results in increased secretion of IL6 protein] (PMID 22053092)
- [TLR4 protein binds to Lipopolysaccharides] which results in increased secretion of IL6 protein (PMID 22053092)
- U 0126 inhibits the reaction [Lipopolysaccharides results in increased expression of IL6 mRNA] (PMID 22053092)
- U 0126 inhibits the reaction [Lipopolysaccharides results in increased secretion of IL6 protein] (PMID 22053092)
- lixisenatide inhibits the reaction [Lipopolysaccharides results in increased phosphorylation of MAP3K7 protein] (PMID 32191445)
- 2-(2-amino-3-methoxyphenyl)-4H-1-benzopyran-4-one inhibits the reaction [Lipopolysaccharides results in increased phosphorylation of MAPK1 protein] (PMID 22053092)
- 2-(2-amino-3-methoxyphenyl)-4H-1-benzopyran-4-one inhibits the reaction [Lipopolysaccharides results in increased phosphorylation of MAPK3 protein] (PMID 22053092)
- lixisenatide inhibits the reaction [Lipopolysaccharides results in increased expression of MMP2 mRNA] (PMID 32191445)
- lixisenatide inhibits the reaction [Lipopolysaccharides results in increased expression of MMP2 protein] (PMID 32191445)
- lixisenatide inhibits the reaction [Lipopolysaccharides results in increased expression of MMP9 mRNA] (PMID 32191445)
- lixisenatide inhibits the reaction [Lipopolysaccharides results in increased expression of MMP9 protein] (PMID 32191445)
- 6-chloro-2,3,4,9-tetrahydro-1H-carbazole-1-carboxamide inhibits the reaction [epigallocatechin gallate inhibits the reaction [Lipopolysaccharides results in increased expression of MPO protein]] (PMID 36056792)
- epigallocatechin gallate inhibits the reaction [Lipopolysaccharides results in increased expression of MPO protein] (PMID 36056792)
- lixisenatide inhibits the reaction [Lipopolysaccharides results in increased expression of MYD88 mRNA] (PMID 32191445)
- lixisenatide inhibits the reaction [Lipopolysaccharides results in increased expression of MYD88 protein] (PMID 32191445)
- geranylgeranyl pyrophosphate inhibits the reaction [platycodin D inhibits the reaction [Lipopolysaccharides results in increased phosphorylation of NFKBIA protein]] (PMID 28736281)
- platycodin D inhibits the reaction [Lipopolysaccharides results in increased phosphorylation of NFKBIA protein] (PMID 28736281)
- 6-chloro-2,3,4,9-tetrahydro-1H-carbazole-1-carboxamide inhibits the reaction [epigallocatechin gallate inhibits the reaction [Lipopolysaccharides results in increased expression of NLRP3 mRNA]] (PMID 36056792)
- 6-chloro-2,3,4,9-tetrahydro-1H-carbazole-1-carboxamide inhibits the reaction [epigallocatechin gallate inhibits the reaction [Lipopolysaccharides results in increased expression of NLRP3 protein]] (PMID 36056792)
- epigallocatechin gallate inhibits the reaction [Lipopolysaccharides results in increased expression of NLRP3 mRNA] (PMID 36056792)
- epigallocatechin gallate inhibits the reaction [Lipopolysaccharides results in increased expression of NLRP3 protein] (PMID 36056792)
- lixisenatide inhibits the reaction [Lipopolysaccharides results in increased expression of NOX1 mRNA] (PMID 32191445)
- lixisenatide inhibits the reaction [Lipopolysaccharides results in increased expression of NOX1 protein] (PMID 32191445)
- 6-chloro-2,3,4,9-tetrahydro-1H-carbazole-1-carboxamide inhibits the reaction [epigallocatechin gallate inhibits the reaction [Lipopolysaccharides results in increased expression of PYCARD mRNA]] (PMID 36056792)
- epigallocatechin gallate inhibits the reaction [Lipopolysaccharides results in increased expression of PYCARD mRNA] (PMID 36056792)
- 2-butenal inhibits the reaction [Lipopolysaccharides affects the localization of RELA protein] (PMID 17320913)
- 2'-hydroxychalcone inhibits the reaction [Lipopolysaccharides affects the localization of RELA protein] (PMID 17320913)
- Chalcone inhibits the reaction [Lipopolysaccharides affects the localization of RELA protein] (PMID 17320913)
- Curcumin inhibits the reaction [Lipopolysaccharides affects the localization of RELA protein] (PMID 17320913)
- geranylgeranyl pyrophosphate inhibits the reaction [platycodin D inhibits the reaction [Lipopolysaccharides results in increased phosphorylation of RELA protein]] (PMID 28736281)
- lixisenatide inhibits the reaction [Lipopolysaccharides results in increased expression of RELA protein] (PMID 32191445)
- platycodin D inhibits the reaction [Lipopolysaccharides results in increased phosphorylation of RELA protein] (PMID 28736281)
- 6-chloro-2,3,4,9-tetrahydro-1H-carbazole-1-carboxamide inhibits the reaction [epigallocatechin gallate inhibits the reaction [Lipopolysaccharides results in decreased expression of SOD2 mRNA]] (PMID 36056792)
- epigallocatechin gallate inhibits the reaction [Lipopolysaccharides results in decreased expression of SOD2 mRNA] (PMID 36056792)
- lixisenatide inhibits the reaction [Lipopolysaccharides results in increased expression of TLR4 mRNA] (PMID 32191445)
- lixisenatide inhibits the reaction [Lipopolysaccharides results in increased expression of TLR4 protein] (PMID 32191445)
- TLR4 protein binds to Lipopolysaccharides (PMID 22053092)
- 6-chloro-2,3,4,9-tetrahydro-1H-carbazole-1-carboxamide inhibits the reaction [epigallocatechin gallate inhibits the reaction [Lipopolysaccharides results in increased secretion of TNF protein]] (PMID 36056792)
- Chlorpromazine inhibits the reaction [Lipopolysaccharides results in increased expression of TNF mRNA] (PMID 12237520)
- Dexamethasone inhibits the reaction [Lipopolysaccharides results in increased expression of TNF mRNA] (PMID 12237520)
- epigallocatechin gallate inhibits the reaction [Lipopolysaccharides results in increased secretion of TNF protein] (PMID 36056792)
- geranylgeranyl pyrophosphate inhibits the reaction [platycodin D inhibits the reaction [Lipopolysaccharides results in increased expression of TNF mRNA]] (PMID 28736281)
- lixisenatide inhibits the reaction [Lipopolysaccharides results in increased expression of TNF mRNA] (PMID 32191445)
- lixisenatide inhibits the reaction [Lipopolysaccharides results in increased secretion of TNF protein] (PMID 32191445)
- platycodin D inhibits the reaction [Lipopolysaccharides results in increased expression of TNF mRNA] (PMID 28736281)

Effects on cell and tissue processes:
- 6-chloro-2,3,4,9-tetrahydro-1H-carbazole-1-carboxamide inhibits the reaction [epigallocatechin gallate inhibits the reaction [Lipopolysaccharides results in increased apoptotic process]], in Endometrium, Epithelial Cells (PMID 36056792)
- epigallocatechin gallate inhibits the reaction [Lipopolysaccharides results in increased apoptotic process], in Endometrium, Epithelial Cells (PMID 36056792)
- Lipopolysaccharides results in increased apoptotic process, in Endometrium, Epithelial Cells (PMID 36056792)
- Lipopolysaccharides affects glutathione biosynthetic process, in Mammary Glands, Animal, Epithelial Cells, Cell Line, Transformed (PMID 32191445)
- [Lipopolysaccharides affects glutathione biosynthetic process] which results in decreased abundance of Glutathione, in Mammary Glands, Animal, Epithelial Cells, Cell Line, Transformed (PMID 32191445)
- lixisenatide inhibits the reaction [[Lipopolysaccharides affects glutathione biosynthetic process] which results in decreased abundance of Glutathione], in Mammary Glands, Animal, Epithelial Cells, Cell Line, Transformed (PMID 32191445)
- [[Lipopolysaccharides co-treated with Tetradecanoylphorbol Acetate] results in increased positive regulation of neutrophil activation] which results in decreased peptidyl-tyrosine modification, in Mammary Glands, Animal, Epithelial Cells, Cell Line (PMID 11277188)
- [Lipopolysaccharides co-treated with Tetradecanoylphorbol Acetate] results in increased positive regulation of cell death, in Mammary Glands, Animal, Epithelial Cells, Cell Line (PMID 11277188)
- geranylgeranyl pyrophosphate inhibits the reaction [platycodin D inhibits the reaction [Lipopolysaccharides results in increased positive regulation of cytokine production involved in inflammatory response]], in Breast, Epithelial Cells (PMID 28736281)
- Lipopolysaccharides results in increased positive regulation of cytokine production involved in inflammatory response, in Breast, Epithelial Cells (PMID 28736281)
- platycodin D inhibits the reaction [Lipopolysaccharides results in increased positive regulation of cytokine production involved in inflammatory response], in Breast, Epithelial Cells (PMID 28736281)
- [platycodin D results in increased activity of NR1H3 protein] inhibits the reaction [Lipopolysaccharides results in increased positive regulation of cytokine production involved in inflammatory response], in Breast, Epithelial Cells (PMID 28736281)
- [Lipopolysaccharides co-treated with Tetradecanoylphorbol Acetate] results in increased positive regulation of neutrophil activation, in Neutrophils, Cells, Cultured (PMID 11277188)
- [Lipopolysaccharides co-treated with Tetradecanoylphorbol Acetate] results in increased positive regulation of neutrophil mediated cytotoxicity, in Mammary Glands, Animal, Epithelial Cells, Cell Line (PMID 11277188)
- 6-chloro-2,3,4,9-tetrahydro-1H-carbazole-1-carboxamide inhibits the reaction [epigallocatechin gallate inhibits the reaction [Lipopolysaccharides results in increased reactive oxygen species biosynthetic process]], in Endometrium, Epithelial Cells (PMID 36056792)
- epigallocatechin gallate inhibits the reaction [Lipopolysaccharides results in increased reactive oxygen species biosynthetic process], in Endometrium, Epithelial Cells (PMID 36056792)
- Lipopolysaccharides affects reactive oxygen species biosynthetic process, in Mammary Glands, Animal, Epithelial Cells, Cell Line, Transformed (PMID 32191445)
- [Lipopolysaccharides affects reactive oxygen species biosynthetic process] which results in increased abundance of Reactive Oxygen Species, in Mammary Glands, Animal, Epithelial Cells, Cell Line, Transformed (PMID 32191445)
- Lipopolysaccharides results in increased reactive oxygen species biosynthetic process, in Endometrium, Epithelial Cells (PMID 36056792)
- lixisenatide inhibits the reaction [[Lipopolysaccharides affects reactive oxygen species biosynthetic process] which results in increased abundance of Reactive Oxygen Species], in Mammary Glands, Animal, Epithelial Cells, Cell Line, Transformed (PMID 32191445)
- Lipopolysaccharides affects the reaction [Peptidoglycan results in decreased steroid biosynthetic process], in Ovarian Follicle, Theca Cells (PMID 24727680)
